pggt1b (ZFIN:ZDB-GENE-050913-85)
Organism: Danio rerio
Type: Gene Ontology causal activity model

Annotated activities:
- pggt1b acts causally upstream of or within blood vessel maturation [PMID 23206891]